A compound

Properties
  Formula: C10H14N5O8P
  Exact mass: 363.0580
  Mol weight: 363.22

Reactions
  8-Oxo-dGTP + H2O <=> this compound + Diphosphate (R09832, EC 3.6.1.55)
  8-Oxo-dGDP + H2O <=> this compound + Orthophosphate (R09877, EC 3.6.1.58)

The compound described above: 8-Oxo-dGMP
KEGG compound C19968
Also called: 2'-Deoxy-7,8-dihydro-8-oxo-5'-guanylate; 8-Hydroxydeoxyguanosine 5'-monophosphate

Cross-references
  CAS: 127027-50-3
  PubChem: 135626434
  PDB-CCD: 8OG[PDBj]
